# Agouti related protein (87-132)
KEGG compound C16103
Also called: Agouti

Properties
Sequence: Ac-Cys Val Arg Leu His Glu Ser Cys Leu Gly Gln Gln Val Pro Cys Cys Asp Pro Cys Ala Thr Cys Tyr Cys Arg Phe Phe Asn Ala Phe Cys Tyr Cys Arg Lys Leu Gly Thr Ala Met Asn Pro Cys (Disulfide bridges; 87-102; 94-108; 101-119; 105-129; 110-117)
Type: Peptide
Organism: Homo sapiens

Pathways
Neuroactive ligand signaling (map04082)

Classification
Bioactive peptides > Neuropeptides > Feeding-related peptide

Cross-references
PubChem: 47205413
ChEBI: 80317
NIKKAJI: J2.797.799E
